Vmn1r16 (MGI:MGI:2159465)
Organism: Mus musculus
Type: Gene Ontology causal activity model

Annotated activities:
- Vmn1r16 acts causally upstream of or within response to pheromone [sequence similarity: PMID 11802169]
- Vmn1r16 has pheromone binding [sequence similarity: PMID 11802169]
- Vmn1r16 has pheromone receptor activity [sequence similarity: PMID 11802169]
Other statements:
- Vmn1r16 (located in plasma membrane) [sequence similarity: PMID 11802169]